Reactions with no subsystem in Corynebacterium striatum (part 1 of 8)
Subsystem of iCstr1054FB23 (BioModels MODEL2304270001), a genome-scale metabolic model of Corynebacterium striatum. It holds 1228 reactions and 418 genes.

1. 2 5 diketo D gluconate transport via diffusion  extracellular to periplasm
   2,5-diketo-D-gluconate (25dkglcn_e) <-> 2,5-diketo-D-gluconate (25dkglcn_p)  (default)

2. 2 5 diketo D gluconate transport via proton symport  reversible  periplasm
   2,5-diketo-D-gluconate (25dkglcn_p) + H+ (h_p) -> 2,5-diketo-D-gluconate (25dkglcn_c) + H+ (h_c)  (default)

3. 2,5-diketo-D-gluconate reductase
   2,5-diketo-D-gluconate + H+ + NADPH -> 2-Dehydro-L-gulonate + NADP+  (default)
   Genes: I6I11_05980
   MetaNetX MNXR97489

4. 2-Dehydro-L-gulonate reductase to gluconate (NADPH)
   2-Dehydro-L-gulonate + H+ + NADPH -> D-Gluconate + NADP+  (default)
   MetaNetX MNXR94786

5. 2 Phosphoglycolate transport inout via proton symport
   2-Phosphoglycolate (2pglyc_e) + H+ (h_e) <-> 2-Phosphoglycolate (2pglyc_c) + H+ (h_c)  (default)
   MetaNetX MNXR94822

6. 3-hydroxyisobutyryl-CoA hydrolase, EC 3.1.2.4
   (S)-3-Hydroxyisobutyryl-CoA + H2O -> 3-Hydroxy-2-methylpropanoate + CoA + H+  (default)
   Genes: I6I11_00345
   MetaNetX MNXR137943

7. 3 hydroxyacyl CoA dehydrogenase
   3-Hydroxy-2-methylpropanoate + NAD+ -> H+ + S Methylmalonate semialdehyde + NADH  (default)
   Genes: I6I11_12560
   MetaNetX MNXR100553

8. Methylmalonate semialdehyde dehydrogenase  acylating
   CoA + S Methylmalonate semialdehyde + NAD+ -> CO2 + NADH + Propanoyl-CoA  (default)
   MetaNetX MNXR101667

9. 3 hydroxyisobutyrate dehydrogenase
   3-Hydroxy-2-methylpropanoate + NAD+ -> 2-Methyl-3-oxopropanoate + H+ + NADH  (default)
   Genes: I6I11_00400
   MetaNetX MNXR100632

10. 3-methylbutanoic acid transport via diffusion (extracellular to periplasm)
   3-Methylbutanoic acid (3mb_e) <-> 3-Methylbutanoic acid (3mb_p)  (default)
   MetaNetX MNXR94918

11. H+/Isovalerate symport (periplasm)
   3-Methylbutanoic acid (3mb_p) + H+ (h_p) -> 3-Methylbutanoic acid (3mb_c) + H+ (h_c)  (default)
   Genes: I6I11_13435
   MetaNetX MNXR94916

12. 3-oxoacid CoA-transferase (Succinyl-CoA: 3-methylbutanoate)
   3-Methylbutanoic acid + Succinyl-CoA <-> Isovaleryl-CoA + Succinate  (default)
   MetaNetX MNXR102149

13. 2-oxoisovalerate dehydrogenase (acylating; 4-methyl-2-oxopentaoate), EC 1.2.1.25
   4-Methyl-2-oxopentanoate + CoA + NAD+ <-> CO2 + Isovaleryl-CoA + NADH  (default)
   Rhea 25177, 25178; KEGG R01651; MetaNetX MNXR102172

14. Fumarate reductase / succinate dehydrogenase (irreversible) (periplasmic, membrane potential dissipating)
   2 H+ + Menaquinone 8 + Succinate -> Fumarate + 2 H+ + Menaquinol 8  (default)
   Genes: I6I11_10560 and I6I11_10565 and I6I11_10570
   MetaNetX MNXR99638

15. L-aspartate oxidase, EC 1.5.99
   L-Aspartate + Fumarate -> Iminoaspartate + Succinate  (default)
   Genes: I6I11_13550
   Rhea 30043, 30044; MetaNetX MNXR96093

16. Succinate:aspartate antiporter (periplasm)
   L-Aspartate (asp__L_p) + Succinate (succ_c) <-> L-Aspartate (asp__L_c) + Succinate (succ_p)  (default)
   Genes: I6I11_11120 or I6I11_02710
   Rhea 29343, 29344; MetaNetX MNXR104611

17. Aminopeptidase
   Gly asp L + H2O <-> L-Aspartate + Glycine  (default)
   Genes: I6I11_03005

18. Aminopeptidase
   Ala L asp L + H2O <-> L-Alanine + L-Aspartate  (default)
   Genes: I6I11_03005

19. Aminopeptidase
   Ala-Gln + H2O <-> L-Alanine + L-Glutamine  (default)
   Genes: I6I11_03005

20. Aminopeptidase
   H2O + H+ + Met L ala L C8H16N2O3S <-> L-Alanine + L-Methionine  (default)
   Genes: I6I11_03005

21. Aminopeptidase
   Ala-L-Thr-L + H2O <-> L-Alanine + L-Threonine  (default)
   Genes: I6I11_03005

22. Aminopeptidase
   L-alanylglycine + H2O <-> L-Alanine + Glycine  (default)
   Genes: I6I11_03005

23. Aminopeptidase
   Ala L glu L + H2O <-> L-Alanine + L-Glutamate  (default)
   Genes: I6I11_03005

24. Aminopeptidase
   L alaninylleucine + H2O <-> L-Alanine + L-Leucine  (default)
   Genes: I6I11_03005

25. Aminopeptidase
   Ala-His + H2O <-> L-Alanine + L-Histidine  (default)
   Genes: I6I11_03005

26. Biotin synthase (ala-L producing)
   L-Cysteine + Dethiobiotin <-> L-Alanine + Biotin + 2 H+  (default)
   Genes: I6I11_09535
   MetaNetX MNXR96341

27. Growth
   0.000223 10-Formyltetrahydrofolate + 0.513689 L-Alanine + 0.000223 S-Adenosyl-L-methionine + 0.295792 L-Arginine + 0.241055 L-Asparagine + 0.241055 L-Aspartate + 54.1248 ATP + 0.005205 Calcium + 0.005205 Chloride + 0.000576 CoA + 0.0001 Co2+ + 0.133508 CTP + 0.000709 Copper + 0.09158 L-Cysteine + 0.026166 DATP + 0.027017 DCTP + 0.027017 DGTP + 0.026166 DTTP + 0.000223 FAD + 0.006715 Fe2+ + 0.007808 Iron (Fe3+) + 0.26316 L-Glutamine + 0.26316 L-Glutamate + 0.612638 Glycine + 0.215096 GTP + 48.6015 H2O + 0.094738 L-Histidine + 0.290529 L-Isoleucine + 0.195193 Potassium + 0.450531 L-Leucine + 0.343161 L-Lysine + 0.153686 L-Methionine + 0.008675 Magnesium + 0.000223 5,10-Methylenetetrahydrofolate + 0.000691 Manganese + 0.0001 Menaquinol 8 + 0.001831 NAD+ + 0.000447 NADP+ + 0.185265 L-Phenylalanine + 0.221055 L-Proline + 0.000223 Pyridoxal 5'-phosphate + 0.000223 Riboflavin + 0.215792 L-Serine + 0.004338 Sulfate + 0.000223 5,6,7,8-Tetrahydrofolate + 0.000223 Thiamine diphosphate + 0.253687 L-Threonine + 0.056843 L-Tryptophan + 0.137896 L-Tyrosine + 0.1 Undecaprenyl-diphospho-N-acetylmuramoyl-(N-acetylglucosamine)-L-ala-D-glu-meso-2,6-diaminopimeloyl-D-ala-D-ala + 0.144104 UTP + 0.423162 L-Valine + 0.000341 Zinc -> 53.95 ADP + 53.95 H+ + 53.9457 Phosphate + 0.773903 Diphosphate  (default)

28. Release of biotin across the basolatral membrane
   Biotin (btn_c) <-> Biotin (btn_e)  (default)
   Rhea 28458, 28459; MetaNetX MNXR96333

29. Biotin ABC transporter
   ATP + Biotin + H2O -> ADP + Biotin + H+ + Phosphate  (default)
   Genes: I6I11_02320 and I6I11_03875

30. Biotin synthase, EC 2.8.1.6
   Dethiobiotin + 2 Sulfur <-> Biotin + Hydrogen sulfide + H+  (default)
   Genes: I6I11_09535
   MetaNetX MNXR138148

31. H2s transport (diffusion)
   Hydrogen sulfide (h2s_c) <-> Hydrogen sulfide (h2s_e)  (default)
   Genes: none (spontaneous)
   MetaNetX MNXR100494

32. Biotin uptake
   Biotin (btn_e) + H+ (h_e) -> Biotin (btn_c) + H+ (h_c)  (default)
   Genes: I6I11_03875
   MetaNetX MNXR96334

33. Gly-Leu aminopeptidase
   Gly-Leu + H2O <-> Glycine + L-Leucine  (default)
   Genes: I6I11_03005

34. Aminoacetaldehyde oxidation
   Aminoacetaldehyde + H2O + NAD+ <-> Glycine + 2 H+ + NADH  (default)
   MetaNetX MNXR95752

35. Aminopeptidase
   Gly asn L + H2O <-> L-Asparagine + Glycine  (default)
   Genes: I6I11_03005

36. Aminopeptidase
   Gly-Gln + H2O <-> L-Glutamine + Glycine  (default)
   Genes: I6I11_03005

37. Glutamine-fructose-6-phosphate transaminase, EC 2.6.1.16
   D-Fructose 6-phosphate + L-Glutamine -> D-Glucosamine 6-phosphate + L-Glutamate  (default)
   Genes: I6I11_11765
   MetaNetX MNXR100107

38. P-aminobenzoyl-glutamate hydrolase
   4-aminobenzoyl-glutamate + H2O <-> 4-Aminobenzoate + L-Glutamate  (default)
   Genes: I6I11_13295

39. 4 Aminobenzoate mitochondrial transport via diffusion
   4-Aminobenzoate (4abz_c) <-> 4-Aminobenzoate (4abz_e)  (default)
   MetaNetX MNXR94995

40. DACL
   4-aminobenzoate-glutamate + H2O <-> 4-Aminobenzoate + D-Glutamate + 2 H+  (default)

41. Dihydropteroate synthase, EC 2.5.1.15
   2 Amino 4 hydroxy 6 hydroxymethyl 7 8 dihydropteridine diphosphate + 4-Aminobenzoate -> Dihydropteroate + Diphosphate  (default)
   Genes: I6I11_07010 or I6I11_01020
   MetaNetX MNXR143108

42. Aminopeptidase
   Gly glu L + H2O <-> L-Glutamate + Glycine  (default)
   Genes: I6I11_03005

43. Glutamyl-tRNA synthetase
   ATP + L-Glutamate + TRNA (Glu) -> AMP + L-Glutamyl-tRNA(Glu) + Diphosphate  (default)
   Genes: I6I11_01920

44. R00457
   2-Oxoglutarate + L-Lysine <-> L 2 Aminoadipate 6 semialdehyde + L-Glutamate  (default)

45. N-(1-amino-1-carboxy-2-ethyl)-glutamic acid Synthase
   L-Glutamate + O-Phospho-L-serine + H+ -> N-(1-amino-1-carboxy-2-ethyl)-glutamic acid + Phosphate  (default)
   Genes: I6I11_11270

46. DAPAS
   H2O + N-(1-amino-1-carboxy-2-ethyl)-glutamic acid + NAD+ -> 2,3-diaminopropionate + 2-Oxoglutarate + 3 H+ + NADH  (default)

47. 2,3-diaminopropionate amonnia lyase, EC 4.3.1.15
   2,3-diaminopropionate + H2O + H+ -> 2 Ammonium + Pyruvate  (default)
   Rhea 22084, 22085; KEGG R00195; MetaNetX MNXR97138

48. Pyruvate acetaldehydetransferase (decarboxylating)
   2 H+ + Pyruvate + Thiamine diphosphate -> 2-(alpha-Hydroxyethyl)thiamine diphosphate + CO2  (default)
   Genes: I6I11_12895

49. 2-aceto-2-hydroxybutanoate synthase
   2-(alpha-Hydroxyethyl)thiamine diphosphate + 2-Oxobutanoate -> (S)-2-Aceto-2-hydroxybutanoate + H+ + Thiamine diphosphate  (default)
   Genes: I6I11_12895

50. Ketol-acid reductoisomerase (2-Acetolactate), EC 1.1.1.86
   (S)-2-Aceto-2-hydroxybutanoate + H+ + NADPH <-> (R)-2,3-Dihydroxy-3-methylpentanoate + NADP+  (default)
   Genes: I6I11_01730
   Rhea 13493, 13494; MetaNetX MNXR100902

51. 2-alpha-Hydroxyethylthiamine diphosphate lipoamide
   Hydroxy ethyl Thiamin diphosphate + Lipoamide <-> S-Acetyldihydrolipoamide + Thiamine diphosphate + 2 H+  (default)

52. Pyruvate dehydrogenase (dihydrolipoamide) reversible, EC 2.3.1.12, 2.3.1.168
   S-Acetyldihydrolipoamide + CoA <-> Acetyl-CoA + Dihydrolipoamide  (default)
   Genes: I6I11_04870
   MetaNetX MNXR102430

53. Acetyl-CoA C-acyltransferase (hexanoyl-CoA) (r), EC 2.3.1.9
   Acetyl-CoA + Hexanoyl-CoA (n-C6:0CoA) <-> 3-Oxooctanoyl-CoA + CoA  (default)
   MetaNetX MNXR95197

54. Acetyl-CoA:butyrate-CoA transferase, EC 2.8.3.8
   Acetyl-CoA + Butyrate (n-C4:0) -> Acetate + Butanoyl-CoA  (default)
   MetaNetX MNXR96217

55. Isobutyryl-CoA mutase, EC 5.4.99.13
   Butanoyl-CoA <-> Isobutyryl-CoA  (default)
   Rhea 13141, 13142; KEGG R01181; MetaNetX MNXR100777

56. Acyl CoA dehydrogenase  isobutyryl CoA, EC 1.3.99.2
   2 Isobutyryl-CoA + O2 -> 2 2-Methylprop-2-enoyl-CoA + 2 H2O  (default)
   MetaNetX MNXR95362

57. Fatty acid synthase  n C80   lumped reaction, EC 2.3.1.85
   Acetyl-CoA + 8 H+ + 3 Malonyl CoA + 6 NADPH -> 3 CO2 + 4 CoA + 2 H2O + 6 NADP+ + Octanoate (n-C8:0)  (default)
   Genes: I6I11_06700 or I6I11_06230
   MetaNetX MNXR99416

58. Acyl-[acyl-carrier-protein] synthetase  (n-C8:0), EC 6.2.1.
   Acyl carrier protein + ATP + Octanoate (n-C8:0) + H+ -> AMP + Octanoyl-ACP (n-C8:0ACP) + Diphosphate  (default)
   MetaNetX MNXR95148

59. Fatty-acyl-ACP hydrolase, EC 3.1.2.21
   H2O + Octanoyl-ACP (n-C8:0ACP) -> Acyl carrier protein + Octanoate (n-C8:0) + 2 H+  (default)
   Genes: I6I11_00865
   MetaNetX MNXR99125

60. Acyl-[acyl-carrier-protein] synthetase  (n-C16:1)
   Acyl carrier protein + ATP + Hexadecenoate (n-C16:1) + H+ -> AMP + Cis-hexadec-9-enoyl-[acyl-carrier protein] (n-C16:1) + Diphosphate  (default)
   MetaNetX MNXR95143

61. 1-hexadec-7-enoyl-sn-glycerol 3-phosphate O-acyltransferase (n-C16:1), EC 2.3.1.51
   1-hexadec-9-enoyl-sn-glycerol 3-phosphate + Cis-hexadec-9-enoyl-[acyl-carrier protein] (n-C16:1) -> Acyl carrier protein + 1,2-dihexadec-9-enoyl-sn-glycerol 3-phosphate + H+  (default)
   Genes: I6I11_08170
   MetaNetX MNXR95564

62. Acyl-[acyl-carrier-protein] synthetase  (n-C12:0), EC 6.2.1.
   Acyl carrier protein + ATP + Dodecanoate (n-C12:0) + H+ -> AMP + Dodecanoyl-ACP (n-C12:0ACP) + Diphosphate  (default)
   MetaNetX MNXR95146

63. Fatty-acyl-ACP hydrolase, EC 3.1.2.21
   Dodecanoyl-ACP (n-C12:0ACP) + H2O -> Acyl carrier protein + Dodecanoate (n-C12:0) + 2 H+  (default)
   Genes: I6I11_06700
   MetaNetX MNXR99087

64. 2-acyl-glycerophospho-ethanolamine acyltransferase (n-C12:0)
   2-Acyl-sn-glycero-3-phosphoethanolamine (n-C12:0) + ATP + Dodecanoate (n-C12:0) -> AMP + Phosphatidylethanolamine (didodecanoyl, n-C12:0) + Diphosphate  (default)
   MetaNetX MNXR94757

65. Phosphatidylethanolamine transport via ABC system (n-C12:0, periplasm)
   ATP + H2O + Phosphatidylethanolamine (didodecanoyl, n-C12:0) -> ADP + H+ + Phosphatidylethanolamine (didodecanoyl, n-C12:0) + Phosphate  (default)
   Genes: I6I11_02695 or I6I11_05555
   MetaNetX MNXR102441

66. Phospholipase A1 (phosphatidylethanolamine, n-C12:0) (periplasm)
   H2O + Phosphatidylethanolamine (didodecanoyl, n-C12:0) -> 2-Acyl-sn-glycero-3-phosphoethanolamine (n-C12:0) + Dodecanoate (n-C12:0) + H+  (default)
   MetaNetX MNXR102974

67. 2-Acyl-sn-glycero-3-phosphoethanolamine (n-C12:0) transporter via facilitated diffusion (periplasm)
   2-Acyl-sn-glycero-3-phosphoethanolamine (n-C12:0) (2agpe120_p) -> 2-Acyl-sn-glycero-3-phosphoethanolamine (n-C12:0) (2agpe120_c)  (default)
   MetaNetX MNXR94750

68. Fatty-acid-CoA ligase (dodecanoate transport via vectoral Co-A coupling)
   ATP + CoA + Dodecanoate (n-C12:0) + H+ -> AMP + Dodecanoyl-CoA (n-C12:0CoA) + H+ + Diphosphate  (default)
   Genes: I6I11_10825 or I6I11_10835
   MetaNetX MNXR99144

69. Fatty-acid-CoA thioesterase (dodecanoate), EC 3.1.2.2
   Dodecanoyl-CoA (n-C12:0CoA) + H2O -> CoA + Dodecanoate (n-C12:0) + H+  (default)
   Genes: I6I11_03225
   MetaNetX MNXR99128

70. 2-acyl-glycerophospho-glycerol acyltransferase (n-C12:0)
   2-Acyl-sn-glycero-3-phosphoglycerol (n-C12:0) + ATP + Dodecanoate (n-C12:0) -> AMP + Phosphatidylglycerol (didodecanoyl, n-C12:0) + Diphosphate  (default)
   MetaNetX MNXR94771

71. Phosphatidylglycerol transport via ABC system (n-C12:0, periplasm)
   ATP + H2O + Phosphatidylglycerol (didodecanoyl, n-C12:0) -> ADP + H+ + Phosphatidylglycerol (didodecanoyl, n-C12:0) + Phosphate  (default)
   Genes: I6I11_02695 or I6I11_05555
   MetaNetX MNXR102516

72. Cardiolipin synthase (periplasmic, n-C12:0)
   2 Phosphatidylglycerol (didodecanoyl, n-C12:0) <-> Cardiolipin (tetradodecanoyl, n-C12:0) + Glycerol  (default)
   Genes: I6I11_07165
   MetaNetX MNXR96781

73. Cardiolipin hydrolase (periplasm, n-C12:0)
   Cardiolipin (tetradodecanoyl, n-C12:0) + H2O -> 1,2-didodecanoyl-sn-glycerol 3-phosphate + Phosphatidylglycerol (didodecanoyl, n-C12:0)  (default)
   MetaNetX MNXR96774

74. Phosphatidate phosphatase (periplasmic, n-C12:0)
   H2O + 1,2-didodecanoyl-sn-glycerol 3-phosphate -> 1,2-Diacyl-sn-glycerol (didodecanoyl, n-C12:0) + Phosphate + H+  (default)
   MetaNetX MNXR102347

75. 1,2 diacylglycerol transport via flipping (periplasm to cytoplasm, n-C12:0)
   1,2-Diacyl-sn-glycerol (didodecanoyl, n-C12:0) (12dgr120_p) -> 1,2-Diacyl-sn-glycerol (didodecanoyl, n-C12:0) (12dgr120_c)  (default)
   MetaNetX MNXR94675

76. Diacylglycerol kinase (n-C12:0)
   1,2-Diacyl-sn-glycerol (didodecanoyl, n-C12:0) + ATP -> ADP + 1,2-didodecanoyl-sn-glycerol 3-phosphate  (default)
   MetaNetX MNXR97091

77. CDP-diacylglycerol synthetase (n-C12:0), EC 2.7.7.41
   CTP + 1,2-didodecanoyl-sn-glycerol 3-phosphate -> CDP-1,2-didodecanoylglycerol + Diphosphate  (default)
   Genes: I6I11_04010
   MetaNetX MNXR97154

78. Phosphatidylglycerol synthase (n-C12:0), EC 2.7.8.5
   CDP-1,2-didodecanoylglycerol + Glycerol 3-phosphate + 2 H+ -> CMP + Phosphatidylglycerophosphate (didodecanoyl, n-C12:0)  (default)
   MetaNetX MNXR102589

79. Phosphatidylglycerophosphate transport via ABC system (n-C12:0, periplasm)
   ATP + H2O + Phosphatidylglycerophosphate (didodecanoyl, n-C12:0) -> ADP + H+ + Phosphatidylglycerophosphate (didodecanoyl, n-C12:0) + Phosphate  (default)
   Genes: I6I11_02695 or I6I11_05555
   MetaNetX MNXR102550

80. Phosphatidylglycerol phosphate phosphatase (periplasm, n-C14:0), EC 3.1.3.27
   H2O + Phosphatidylglycerophosphate (didodecanoyl, n-C12:0) -> Phosphatidylglycerol (didodecanoyl, n-C12:0) + Phosphate + 3 H+  (default)
   MetaNetX MNXR102560

81. Phospholipase A1 (phosphatidylglycerol, n-C12:0) (periplasm)
   H2O + Phosphatidylglycerol (didodecanoyl, n-C12:0) -> 2-Acyl-sn-glycero-3-phosphoglycerol (n-C12:0) + Dodecanoate (n-C12:0) + H+  (default)
   MetaNetX MNXR102981

82. 2-Acyl-sn-glycero-3-phosphoglycerol (n-C12:0) transporter via facilitated diffusion (periplasm)
   2-Acyl-sn-glycero-3-phosphoglycerol (n-C12:0) (2agpg120_p) -> 2-Acyl-sn-glycero-3-phosphoglycerol (n-C12:0) (2agpg120_c)  (default)
   MetaNetX MNXR94764

83. Phosphatidate transport via ABC system (n-C12:0, periplasm)
   ATP + H2O + 1,2-didodecanoyl-sn-glycerol 3-phosphate -> ADP + H+ + 1,2-didodecanoyl-sn-glycerol 3-phosphate + Phosphate  (default)
   Genes: I6I11_02695 or I6I11_05555
   MetaNetX MNXR102304

84. Cardiolipin synthase (periplasmic, n-C14:0)
   2 Phosphatidylglycerol (ditetradecanoyl, n-C14:0) <-> Cardiolipin (tetratetradecanoyl, n-C14:0) + Glycerol  (default)
   Genes: I6I11_07165
   MetaNetX MNXR96782

85. Cardiolipin hydrolase (periplasm, n-C14:0)
   Cardiolipin (tetratetradecanoyl, n-C14:0) + H2O -> H+ + 1,2-ditetradecanoyl-sn-glycerol 3-phosphate + Phosphatidylglycerol (ditetradecanoyl, n-C14:0)  (default)
   MetaNetX MNXR96775

86. Phosphatidate phosphatase (periplasmic, n-C14:0)
   H2O + 1,2-ditetradecanoyl-sn-glycerol 3-phosphate -> 1,2-Diacyl-sn-glycerol (ditetradecanoyl, n-C14:0) + Phosphate  (default)
   MetaNetX MNXR102348

87. 1,2 diacylglycerol transport via flipping (periplasm to cytoplasm, n-C14:0)
   1,2-Diacyl-sn-glycerol (ditetradecanoyl, n-C14:0) (12dgr140_p) -> 1,2-Diacyl-sn-glycerol (ditetradecanoyl, n-C14:0) (12dgr140_c)  (default)
   MetaNetX MNXR94676

88. Diacylglycerol kinase (n-C14:0)
   1,2-Diacyl-sn-glycerol (ditetradecanoyl, n-C14:0) + ATP -> ADP + H+ + 1,2-ditetradecanoyl-sn-glycerol 3-phosphate  (default)
   MetaNetX MNXR97092

89. CDP-diacylglycerol synthetase (n-C14:0), EC 2.7.7.41
   CTP + H+ + 1,2-ditetradecanoyl-sn-glycerol 3-phosphate -> CDP-1,2-ditetradecanoylglycerol + Diphosphate  (default)
   Genes: I6I11_04010
   MetaNetX MNXR97155

90. Phosphatidylglycerol synthase (n-C14:0)
   CDP-1,2-ditetradecanoylglycerol + Glycerol 3-phosphate + 2 H+ -> CMP + Phosphatidylglycerophosphate (ditetradecanoyl, n-C14:0)  (default)
   MetaNetX MNXR102590

91. Phosphatidylglycerophosphate transport via ABC system (n-C14:0, periplasm)
   ATP + H2O + Phosphatidylglycerophosphate (ditetradecanoyl, n-C14:0) -> ADP + H+ + Phosphatidylglycerophosphate (ditetradecanoyl, n-C14:0) + Phosphate  (default)
   Genes: I6I11_02695 or I6I11_05555
   MetaNetX MNXR102551

92. Phosphatidylglycerol phosphate phosphatase (periplasm, n-C14:0)
   H2O + Phosphatidylglycerophosphate (ditetradecanoyl, n-C14:0) -> Phosphatidylglycerol (ditetradecanoyl, n-C14:0) + Phosphate + 3 H+  (default)
   MetaNetX MNXR102561

93. Phospholipase A1 (phosphatidylglycerol, n-C14:0) (periplasm)
   H2O + Phosphatidylglycerol (ditetradecanoyl, n-C14:0) -> 2-Acyl-sn-glycero-3-phosphoglycerol (n-C14:0) + H+ + Tetradecanoate (n-C14:0)  (default)
   MetaNetX MNXR102982

94. 2-Acyl-sn-glycero-3-phosphoglycerol (n-C14:0) transporter via facilitated diffusion (periplasm)
   2-Acyl-sn-glycero-3-phosphoglycerol (n-C14:0) (2agpg140_p) -> 2-Acyl-sn-glycero-3-phosphoglycerol (n-C14:0) (2agpg140_c)  (default)
   MetaNetX MNXR94765

95. 2-acyl-glycerophospho-glycerol acyltransferase (n-C14:0)
   2-Acyl-sn-glycero-3-phosphoglycerol (n-C14:0) + ATP + Tetradecanoate (n-C14:0) -> AMP + Phosphatidylglycerol (ditetradecanoyl, n-C14:0) + Diphosphate  (default)
   MetaNetX MNXR94772

96. Phosphatidylglycerol transport via ABC system (n-C14:0, periplasm)
   ATP + H2O + Phosphatidylglycerol (ditetradecanoyl, n-C14:0) -> ADP + H+ + Phosphatidylglycerol (ditetradecanoyl, n-C14:0) + Phosphate  (default)
   Genes: I6I11_02695 or I6I11_05555
   MetaNetX MNXR102517

97. Fatty-acid-CoA ligase (tetradecanoate transport via vectoral Co-A coupling)
   ATP + CoA + H+ + Tetradecanoate (n-C14:0) -> AMP + H+ + Diphosphate + Tetradecanoyl-CoA (n-C14:0CoA)  (default)
   Genes: I6I11_10825 or I6I11_10835
   MetaNetX MNXR99147

98. Acyl-CoA dehydrogenase (tetradecanoyl-CoA), EC 1.3.99.3
   NAD+ + Tetradecanoyl-CoA (n-C14:0CoA) <-> H+ + NADH + Trans-Tetradec-2-enoyl-CoA  (default)
   MetaNetX MNXR95315

99. 3-cis-2-trans-enoyl-CoA isomerase, EC 5.3.3.8
   Tetradecenoyl-CoA (n-C14:1CoA) <-> Trans-Tetradec-2-enoyl-CoA + 4 H+  (default)
   Genes: I6I11_08685 or I6I11_08695
   MetaNetX MNXR96940

100. Fatty-acid-CoA thioesterase (tetradecanoate), EC 3.1.2.2
   H2O + Tetradecanoyl-CoA (n-C14:0CoA) -> CoA + H+ + Tetradecanoate (n-C14:0)  (default)
   Genes: I6I11_03225 or I6I11_06695
   MetaNetX MNXR99129

101. Fatty acid  CoA ligase  tetradecanoate
   ATP + CoA + Tetradecanoate (n-C14:0) -> AMP + Diphosphate + Tetradecanoyl-CoA (n-C14:0CoA)  (default)
   Genes: I6I11_10835
   MetaNetX MNXR99145

102. Fatty acid oxidation (tetradecanoate)
   ATP + 7 CoA + 6 FAD + 6 H2O + 6 NAD+ + Tetradecanoate (n-C14:0) -> 7 Acetyl-CoA + AMP + 6 FADH2 + 18 H+ + 6 NADH + Diphosphate  (default)
   Genes: I6I11_08700 and I6I11_00375 and I6I11_00340
   MetaNetX MNXR99245

103. Glucosamine-1-phosphate N-acetyltransferase, EC 2.3.1.157, 2.3.1.4
   Acetyl-CoA + D-Glucosamine 1-phosphate -> N-Acetyl-D-glucosamine 1-phosphate + CoA + H+  (default)
   MetaNetX MNXR99841

104. Phosphoacetylglucosamine mutase, EC 5.4.2.3
   N-Acetyl-D-glucosamine 6-phosphate <-> N-Acetyl-D-glucosamine 1-phosphate  (default)
   Genes: I6I11_11745
   MetaNetX MNXR95250

105. UDP-N-acetylglucosamine diphosphorylase, EC 2.7.7.23
   N-Acetyl-D-glucosamine 1-phosphate + H+ + UTP -> Diphosphate + UDP-N-acetyl-D-glucosamine  (default)
   Genes: I6I11_00485
   MetaNetX MNXR105033

106. UDP-N-acetylglucosamine-N-acetylmuramyl-(pentapeptide)pyrophosphoryl-undecaprenol N-acetylglucosamine transferase
   Undecaprenyl-diphospho-N-acetylmuramoyl-L-alanyl-gamma-D-glutamyl-L-lysyl-D-alanyl-D-alanine + UDP-N-acetyl-D-glucosamine <-> Undecaprenyl-diphospho-N-acetylmuramoyl-(N-acetylglucosamine)-L-alanyl-gamma-D-glutamyl-L-lysyl-D-alanyl-D-alanine + UDP + H+  (default)

107. Glycine betaine CoA C acetyltransferase
   CoA + 3 dehydrocarnitine coenzyme A <-> Acetyl-CoA + Glycine betaine coenzyme A  (default)

108. Acetyl-CoA:hexanoate-CoA transferase, EC 2.8.3.8
   Acetyl-CoA + Hexanoate (n-C6:0) -> Acetate + Hexanoyl-CoA (n-C6:0CoA)  (default)
   MetaNetX MNXR100751

109. Fatty-acid-CoA thioesterase (hexanoate)
   H2O + Hexanoyl-CoA (n-C6:0CoA) -> CoA + H+ + Hexanoate (n-C6:0)  (default)
   Genes: I6I11_03225
   MetaNetX MNXR99139

110. B-ketoacyl synthetase (octadecanoate), EC 2.3.1.41
   Acetyl-CoA + 23 H+ + 8 Malonyl CoA + 16 NADPH -> 8 CO2 + 9 CoA + 7 H2O + 16 NADP+ + Octadecanoate (n-C18:0)  (default)
   Genes: I6I11_05885
   MetaNetX MNXR100911

111. 2-acyl-glycerophospho-glycerol acyltransferase (n-C18:0)
   2-Acyl-sn-glycero-3-phosphoglycerol (n-C18:0) + ATP + Octadecanoate (n-C18:0) -> AMP + Phosphatidylglycerol (dioctadecanoyl, n-C18:0) + Diphosphate  (default)
   MetaNetX MNXR94776

112. Phosphatidylglycerol transport via ABC system (n-C18:0, periplasm)
   ATP + H2O + Phosphatidylglycerol (dioctadecanoyl, n-C18:0) -> ADP + H+ + Phosphatidylglycerol (dioctadecanoyl, n-C18:0) + Phosphate  (default)
   Genes: I6I11_02695 or I6I11_05555
   MetaNetX MNXR102521

113. Cardiolipin synthase (periplasmic, n-C18:0)
   2 Phosphatidylglycerol (dioctadecanoyl, n-C18:0) <-> Cardiolipin (tetraoctadecanoyl, n-C18:0) + Glycerol  (default)
   Genes: I6I11_07165
   MetaNetX MNXR96787

114. Cardiolipin hydrolase (periplasm, n-C18:0)
   Cardiolipin (tetraoctadecanoyl, n-C18:0) + H2O -> H+ + 1,2-dioctadecanoyl-sn-glycerol 3-phosphate + Phosphatidylglycerol (dioctadecanoyl, n-C18:0)  (default)
   MetaNetX MNXR96779

115. Phosphatidate phosphatase (periplasmic, n-C18:0)
   H2O + 1,2-dioctadecanoyl-sn-glycerol 3-phosphate -> 1,2-Diacyl-sn-glycerol (dioctadecanoyl, n-C18:0) + Phosphate  (default)
   MetaNetX MNXR102354

116. 1,2 diacylglycerol transport via flipping (periplasm to cytoplasm, n-C18:0)
   1,2-Diacyl-sn-glycerol (dioctadecanoyl, n-C18:0) (12dgr180_p) -> 1,2-Diacyl-sn-glycerol (dioctadecanoyl, n-C18:0) (12dgr180_c)  (default)
   MetaNetX MNXR94680

117. Diacylglycerol kinase (n-C18:0)
   1,2-Diacyl-sn-glycerol (dioctadecanoyl, n-C18:0) + ATP -> ADP + H+ + 1,2-dioctadecanoyl-sn-glycerol 3-phosphate  (default)
   MetaNetX MNXR97098

118. CDP-diacylglycerol synthetase (n-C18:0), EC 2.7.7.41
   CTP + H+ + 1,2-dioctadecanoyl-sn-glycerol 3-phosphate -> CDP-1,2-dioctadecanoylglycerol + Diphosphate  (default)
   Genes: I6I11_04010
   MetaNetX MNXR97160

119. Phosphatidylglycerol synthase (n-C18:0), EC 2.7.8.5
   CDP-1,2-dioctadecanoylglycerol + Glycerol 3-phosphate -> CMP + Phosphatidylglycerophosphate (dioctadecanoyl, n-C18:0)  (default)
   MetaNetX MNXR102595

120. Phosphatidylglycerophosphate transport via ABC system (n-C18:0, periplasm)
   ATP + H2O + Phosphatidylglycerophosphate (dioctadecanoyl, n-C18:0) -> ADP + H+ + Phosphatidylglycerophosphate (dioctadecanoyl, n-C18:0) + Phosphate  (default)
   Genes: I6I11_02695 or I6I11_05555
   MetaNetX MNXR102555

121. Phosphatidylglycerol phosphate phosphatase (periplasm, n-C18:0), EC 3.1.3.27
   H2O + Phosphatidylglycerophosphate (dioctadecanoyl, n-C18:0) -> Phosphatidylglycerol (dioctadecanoyl, n-C18:0) + Phosphate + H+  (default)
   MetaNetX MNXR102566

122. Phospholipase A1 (phosphatidylglycerol, n-C18:0) (periplasm)
   H2O + Phosphatidylglycerol (dioctadecanoyl, n-C18:0) -> 2-Acyl-sn-glycero-3-phosphoglycerol (n-C18:0) + H+ + Octadecanoate (n-C18:0)  (default)
   MetaNetX MNXR102986

123. 2-Acyl-sn-glycero-3-phosphoglycerol (n-C18:0) transporter via facilitated diffusion (periplasm)
   2-Acyl-sn-glycero-3-phosphoglycerol (n-C18:0) (2agpg180_p) -> 2-Acyl-sn-glycero-3-phosphoglycerol (n-C18:0) (2agpg180_c)  (default)
   MetaNetX MNXR94769

124. Fatty-acid-CoA ligase (octadecanoate transport via vectoral Co-A coupling)
   ATP + CoA + H+ + Octadecanoate (n-C18:0) -> AMP + H+ + Diphosphate + Stearoyl-CoA (n-C18:0CoA)  (default)
   Genes: I6I11_10825 or I6I11_10835
   Rhea 51720, 51721; MetaNetX MNXR99167

125. Phosphatidate transport via ABC system (n-C18:0, periplasm)
   ATP + H2O + 1,2-dioctadecanoyl-sn-glycerol 3-phosphate -> ADP + H+ + 1,2-dioctadecanoyl-sn-glycerol 3-phosphate + Phosphate  (default)
   Genes: I6I11_02695 or I6I11_05555
   MetaNetX MNXR102309

126. Cardiolipin synthase (periplasmic, n-C14:1)
   2 Phosphatidylglycerol (ditetradec-7-enoyl, n-C14:1) <-> Cardiolipin (tetratetradec-7-enoyl, n-C14:1) + Glycerol  (default)
   Genes: I6I11_07165
   MetaNetX MNXR96783

127. Cardiolipin hydrolase (periplasm, n-C14:1)
   Cardiolipin (tetratetradec-7-enoyl, n-C14:1) + H2O -> 1,2-ditetradec-7-enoyl-sn-glycerol 3-phosphate + Phosphatidylglycerol (ditetradec-7-enoyl, n-C14:1)  (default)
   MetaNetX MNXR96776

128. Phosphatidate phosphatase (periplasmic, n-C14:1)
   H2O + 1,2-ditetradec-7-enoyl-sn-glycerol 3-phosphate -> 1,2-Diacyl-sn-glycerol (ditetradec-7-enoyl, n-C14:1) + Phosphate + H+  (default)
   MetaNetX MNXR102349

129. 1,2 diacylglycerol transport via flipping (periplasm to cytoplasm, n-C14:1)
   1,2-Diacyl-sn-glycerol (ditetradec-7-enoyl, n-C14:1) (12dgr141_p) -> 1,2-Diacyl-sn-glycerol (ditetradec-7-enoyl, n-C14:1) (12dgr141_c)  (default)
   MetaNetX MNXR94677

130. Diacylglycerol kinase (n-C14:1)
   1,2-Diacyl-sn-glycerol (ditetradec-7-enoyl, n-C14:1) + ATP -> ADP + 1,2-ditetradec-7-enoyl-sn-glycerol 3-phosphate  (default)
   MetaNetX MNXR97093

131. CDP-diacylglycerol synthetase (n-C14:1), EC 2.7.7.41
   CTP + 1,2-ditetradec-7-enoyl-sn-glycerol 3-phosphate -> CDP-1,2-ditetradec-7-enoylglycerol + Diphosphate  (default)
   MetaNetX MNXR97156

132. Phosphatidylglycerol synthase (n-C14:1)
   CDP-1,2-ditetradec-7-enoylglycerol + Glycerol 3-phosphate + 2 H+ -> CMP + Phosphatidylglycerophosphate (ditetradec-7-enoyl, n-C14:1)  (default)
   MetaNetX MNXR102591

133. Phosphatidylglycerophosphate transport via ABC system (n-C14:1, periplasm)
   ATP + H2O + Phosphatidylglycerophosphate (ditetradec-7-enoyl, n-C14:1) -> ADP + H+ + Phosphatidylglycerophosphate (ditetradec-7-enoyl, n-C14:1) + Phosphate  (default)
   Genes: I6I11_02695 or I6I11_05555
   MetaNetX MNXR102552

134. Phosphatidylglycerol phosphate phosphatase (periplasm, n-C14:1)
   H2O + Phosphatidylglycerophosphate (ditetradec-7-enoyl, n-C14:1) -> Phosphatidylglycerol (ditetradec-7-enoyl, n-C14:1) + Phosphate + 3 H+  (default)
   MetaNetX MNXR102562

135. Phospholipase A1 (phosphatidylglycerol, n-C14:1) (periplasm)
   H2O + Phosphatidylglycerol (ditetradec-7-enoyl, n-C14:1) -> 2-Acyl-sn-glycero-3-phosphoglycerol (n-C14:1) + H+ + Tetradecenoate (n-C14:1)  (default)
   MetaNetX MNXR102983

136. 2-Acyl-sn-glycero-3-phosphoglycerol (n-C14:1) transporter via facilitated diffusion (periplasm)
   2-Acyl-sn-glycero-3-phosphoglycerol (n-C14:1) (2agpg141_p) -> 2-Acyl-sn-glycero-3-phosphoglycerol (n-C14:1) (2agpg141_c)  (default)
   MetaNetX MNXR94766

137. 2-acyl-glycerophospho-glycerol acyltransferase (n-C14:1)
   2-Acyl-sn-glycero-3-phosphoglycerol (n-C14:1) + ATP + Tetradecenoate (n-C14:1) -> AMP + Phosphatidylglycerol (ditetradec-7-enoyl, n-C14:1) + Diphosphate  (default)
   MetaNetX MNXR94773

138. Phosphatidylglycerol transport via ABC system (n-C14:1, periplasm)
   ATP + H2O + Phosphatidylglycerol (ditetradec-7-enoyl, n-C14:1) -> ADP + H+ + Phosphatidylglycerol (ditetradec-7-enoyl, n-C14:1) + Phosphate  (default)
   Genes: I6I11_02695 or I6I11_05555
   MetaNetX MNXR102518

139. Fatty-acid-CoA ligase (tetradecenoate transport via vectoral Co-A coupling)
   ATP + CoA + H+ + Tetradecenoate (n-C14:1) + 3 H+ -> AMP + Diphosphate + Tetradecenoyl-CoA (n-C14:1CoA)  (default)
   Genes: I6I11_10825 or I6I11_10835
   MetaNetX MNXR99149